Causal activity model. Organism: Aspergillus parasiticus SU-1.

1. fatty acid synthase activity, enabled by fatty acid synthase complex (made of aflA, aflB) [author statement supported by traceable reference: PMID 15006741]
   output: Hexanoyl-[acp] [PMID 15006741]
   part of: aflatoxin biosynthetic process [PMID 15006741]

2. norsolorinate anthrone synthase activity, enabled by aflC [direct assay: PMID 17086560]
   malonyl-CoA + Hexanoyl-[acp] => norsolorinic acid anthrone(1-) [PMID 17086560]
   part of: aflatoxin biosynthetic process [PMID 17086560]

3. norsolorinic acid ketoreductase activity, enabled by aflD [direct assay: PMID 10584035]
   norsolorinic acid anthrone(1-) => (S)-averantin(1-) [PMID 10584035]
   occurs in: vacuolar lumen [PMID 19217941]
   part of: aflatoxin biosynthetic process [PMID 10584035]

4. averantin hydroxylase activity, enabled by aflG [direct assay: PMID 8368836]
   (S)-averantin(1-) => (1'S,5'R)-5'-hydroxyaverantin [PMID 8368836]
   part of: aflatoxin biosynthetic process [PMID 8368836]

5. 5'-hydroxyaverantin dehydrogenase activity, enabled by aflH [direct assay: PMID 14602595]
   (1'S,5'R)-5'-hydroxyaverantin => (S)-5'-oxoaverantin [PMID 14602595]
   occurs in: cytosol [PMID 14602595]
   part of: aflatoxin biosynthetic process [PMID 14602595]

6. cyclase activity, enabled by aflK [direct assay: PMID 14602595]
   (S)-5'-oxoaverantin => (1'S,5'S)-averufin [PMID 14602595]
   occurs in: cytosol [PMID 14602595]
   part of: aflatoxin biosynthetic process [PMID 14602595]

7. oxidoreductase activity, enabled by aflI [author statement supported by traceable reference: PMID 15006741]
   (1'S,5'S)-averufin => versiconal hemiacetal acetate [PMID 15006741]
   part of: aflatoxin biosynthetic process [PMID 15006741]

8. versiconal hemiacetal acetate esterase activity, enabled by aflJ [direct assay: PMID 15184162]
   versiconal hemiacetal acetate => versiconal [PMID 15184162]
   part of: aflatoxin biosynthetic process [PMID 15184162]

9. versicolorin B synthase activity, enabled by aflK [direct assay: PMID 15932995]
   versiconal => versicolorin B [PMID 15932995]
   occurs in: cytosol [PMID 15932995]
   part of: aflatoxin biosynthetic process [PMID 15932995]

10. oxidoreductase activity, enabled by aflL [author statement supported by traceable reference: PMID 15006741]
   input: versicolorin B [PMID 8368837]
   part of: aflatoxin biosynthetic process [PMID 15006741]
   provides input for step 11 (aflO demethylsterigmatocystin 6-O-methyltransferase activity) [author statement supported by traceable reference: PMID 15006741]

11. demethylsterigmatocystin 6-O-methyltransferase activity, enabled by aflO [direct assay: PMID 10543813]
   output: dihydrosterigmatocystin [PMID 10543813]
   part of: aflatoxin biosynthetic process [PMID 10543813]

12. O-methyltransferase activity, enabled by aflP [direct assay: PMID 8434913]
   input: dihydrosterigmatocystin [PMID 8434913]
   part of: aflatoxin biosynthetic process [PMID 8434913]
   provides input for step 13 (aflQ monooxygenase activity) [direct assay: PMID 8434913]

13. monooxygenase activity, enabled by aflQ [direct assay: PMID 9835571]
   output: aflatoxin B2 [PMID 9835571]
   part of: aflatoxin biosynthetic process [PMID 9835571]
   is causally upstream of, positive effect (+) step 14 (protein catalytic activity) [direct assay: PMID 9835571]

14. catalytic activity, enabled by protein [author statement supported by traceable reference: PMID 9835571]
   output: Aflatoxin G2 [PMID 9835571]
   part of: aflatoxin biosynthetic process [PMID 9835571]

15. versicolorin B desaturase activity, enabled by aflL [direct assay: PMID 8368837]
   versicolorin B => versicolorin A [PMID 8368837]
   part of: aflatoxin biosynthetic process [PMID 8368837]

16. versicolorin reductase activity, enabled by aflM [direct assay: PMID 26266881]
   input: versicolorin A [PMID 26266881]
   occurs in: cytosol [PMID 14722624]
   part of: aflatoxin biosynthetic process [PMID 26266881]
   provides input for step 17 (aflN monooxygenase activity) [direct assay: PMID 26266881]

17. monooxygenase activity, enabled by aflN [author statement supported by traceable reference: PMID 15771506]
   part of: aflatoxin biosynthetic process [PMID 15771506]
   provides input for step 18 (aflX oxidoreductase activity)

18. oxidoreductase activity, enabled by aflX [mutant phenotype: PMID 16461654]
   part of: aflatoxin biosynthetic process [PMID 16461654]
   provides input for step 19 (aflY oxidoreductase activity)

19. oxidoreductase activity, enabled by aflY [mutant phenotype: PMID 16332900]
   output: 6-demethylsterigmatocystin
   part of: aflatoxin biosynthetic process [PMID 16332900]

20. demethylsterigmatocystin 6-O-methyltransferase activity, enabled by aflO [direct assay: PMID 10543813]
   6-demethylsterigmatocystin => sterigmatocystin [PMID 10543813]
   part of: aflatoxin biosynthetic process [PMID 10543813]

21. sterigmatocystin 7-O-methyltransferase activity, enabled by aflP [direct assay: PMID 8434913]
   sterigmatocystin => 8-O-methylsterigmatocystin [PMID 8434913]
   occurs in: cytosol [PMID 14722624]
   part of: aflatoxin biosynthetic process [PMID 8434913]

22. monooxygenase activity, enabled by aflQ [direct assay: PMID 21153813]
   input: 8-O-methylsterigmatocystin [PMID  9835571]
   part of: aflatoxin biosynthetic process [PMID 21153813]
   is causally upstream of, positive effect (+) step 23 (nadA flavin reductase (NADH) activity) [direct assay: PMID 21153813]

23. flavin reductase (NADH) activity, enabled by nadA [mutant phenotype: PMID 18486503]
   occurs in: cytosol [PMID 18486503]
   output: Aflatoxin G1 [PMID 18486503]
   part of: aflatoxin biosynthetic process [PMID 18486503]

24. monooxygenase activity, enabled by aflQ [direct assay: PMID  9835571]
   8-O-methylsterigmatocystin => aflatoxin B1 [PMID  9835571]
   part of: aflatoxin biosynthetic process [PMID  9835571]

Gene products: aflA, aflB, aflC, aflD, aflG, aflH, aflI, aflJ, aflK, aflL, aflM, aflN, aflO, aflP, aflQ, aflX, aflY, nadA

Model: Aflaroxin (Aspergillus parasiticus)